GCC2-AS1 (Homo sapiens): relations recorded in Comparative Toxicogenomics Database
This database curates links between chemicals and genes. Its gene-to-gene pairs are inferred by rule, often only because both genes are linked to the same chemical, so the cited papers may not show a direct effect.

GCC2-AS1 controls expression of GCC2 [PMID 33656867].
GCC2-AS1 is affected by hydroxyl [PMID 33656867].